Klf5 (MGI:MGI:1338056)
Organism: Mus musculus
Type: Gene Ontology causal activity model

Annotated activities:
- Klf5 has DNA binding [PMID 12101409]
- Klf5 has DNA-binding transcription factor activity [PMID 12101409]
- Klf5 has DNA-binding transcription factor activity, RNA polymerase II-specific [PMID 27743478]
- Klf5 has MRF binding; input Myod1 [PMID 27743478]
- Klf5 has MRF binding; input Mef2a [PMID 27743478]
- Klf5 has RNA polymerase II cis-regulatory region sequence-specific DNA binding [PMID 27743478]
- Klf5 acts causally upstream of or within positive regulation of transcription by transcription factor localization (input Myod1) [PMID 27743478]
- Klf5 acts causally upstream of microvillus assembly [PMID 12101409]
- Klf5 acts causally upstream of or within skeletal muscle tissue regeneration [PMID 27743478]
- Klf5 acts causally upstream of or within cellular response to leukemia inhibitory factor [PMID 20439489]
- Klf5 acts causally upstream of regulation of microvillus assembly [PMID 23266329]
- Klf5 acts causally upstream of or within positive regulation of DNA-templated transcription [PMID 12101409]
- Klf5 acts causally upstream of or within negative regulation of transcription by RNA polymerase II [PMID 23266329]
- Klf5 acts causally upstream of or within myotube differentiation involved in skeletal muscle regeneration [PMID 27743478]
- Klf5 acts causally upstream of or within intestinal epithelial cell development [PMID 23266329]
- Klf5 acts causally upstream of or within satellite cell activation involved in skeletal muscle regeneration [PMID 27743478]
- Klf5 acts causally upstream of or within positive regulation of fat cell differentiation [PMID 20719859]
- Klf5 acts causally upstream of or within angiogenesis [PMID 12101409]
- Klf5 acts causally upstream of or within regulation of gene expression [PMID 27743478]
- Klf5 acts causally upstream of or within positive regulation of transcription by RNA polymerase II [PMID 27743478]
- Klf5 acts causally upstream of or within skeletal muscle cell differentiation [PMID 22147266]
- Klf5 acts causally upstream of or within regulation of transcription by RNA polymerase II [PMID 23266329]
- Klf5 acts causally upstream of or within skeletal muscle satellite cell differentiation [PMID 27743478]
- Klf5 has protein binding; input Rara [PMID 12101409]
Other statements:
- Klf5 (located in nucleus) [PMID 27743478]
- Klf5 (part of transcription regulator complex) [PMID 27743478]